Relations of Homo sapiens STARD13-AS in Comparative Toxicogenomics Database, through Pathway Commons

STARD13-AS is affected by propofol [PMID 35238236].